MNXR102873: Phosphate mitochondrial transport via proton symport

Reaction: 2 PMF (MNXM01) [side 1] + phosphate (MNXM9) [side 1] = 2 PMF (MNXM01) [side 2] + phosphate (MNXM9) [side 2]
Mass and charge balanced. Transport between compartments.
Compounds:
- PMF (MNXM01; mnx:PMF), H, charge 1, SMILES [H+]
- phosphate (MNXM9; chebi:43474), HO4P, charge -2, SMILES [H]OP(=O)([O-])[O-]

The same reaction in each source database:
- BiGG PIt2m_2 (Phosphate mitochondrial transport via proton symport): 2 H+ [mitochondrion] + Phosphate [mitochondrion] = 2 H+ [cytosol] + Phosphate [cytosol]
